Reactions and enzymes of one metabolic pathway
- ribonucleoside-diphosphate reductase (EC 1.17.4.1) [Homo sapiens RRM1, RRM2B, RRM2; Mus musculus Rrm1, Rrm2b, Rrm2; Saccharomyces cerevisiae S288C RNR1, RNR2, RNR3, RNR4; Escherichia coli K-12 nrdA, nrdB, nrdE, nrdF; Arabidopsis thaliana RNR2B, RNR1, RNR2A, TSO2; Bacillus subtilis subsp. subtilis str. 168 nrdEB, nrdE, nrdF, yosP]; ribonucleoside-triphosphate reductase (thioredoxin) (EC 1.17.4.2): GDP + reduced thioredoxin = dGDP + oxidized thioredoxin + H2O
   note: natural substrates, generic
   ids: KEGG R02019; MetaCyc GDPREDUCT-RXN; BRENDA BS287796
- nucleoside-diphosphate kinase (EC 2.7.4.6) [Homo sapiens CMPK2, AK1, AK4, AK5, AK7, AK8, AK9, CMPK1, NME6, NME1, NME2, NME3; Mus musculus Cmpk2, Ak1, Ak4, Ak5, Ak7, Ak8, Ak9, Cmpk1, Nme6, Nme1, Nme2, Nme3; Saccharomyces cerevisiae S288C YNK1; Escherichia coli K-12 ndk; Arabidopsis thaliana NDK1, NDPK2, NDPK3, NDK4, At1g17410; Bacillus subtilis subsp. subtilis str. 168 ndk]: ATP + dGDP = ADP + dGTP
   note: natural substrates
   ids: KEGG R01857; MetaCyc DGDPKIN-RXN; SABIO-RK 183; BRENDA BS358247
Gene names in square brackets are Swiss-Prot proteins with that EC number.

Pathway: guanosine deoxyribonucleotides de novo biosynthesis I (MetaCyc pathway; reactions matched in BKMS-react)